MNXR113681: 2,3-bis-(O-phytanyl)-sn-glycerol 1-phosphate:NAD+ oxidoreductase

Reaction: 8 NADH + 8 H(+) + 2,3-bis-O-(geranylgeranyl)-sn-glycerol 1-phosphate = 2,3-bis-O-(phytanyl)-sn-glycerol 1-phosphate + 8 NAD(+)
Mass and charge balanced.
EC numbers: 1.3.1.101 (2,3-bis-O-geranylgeranyl-sn-glycerol 1-phosphate reductase [NAD(P)H])

The same reaction in each source database:
- KEGG R10325 (2,3-bis-(O-phytanyl)-sn-glycerol 1-phosphate:NAD+ oxidoreductase): 2,3-Bis-(O-phytanyl)-sn-glycerol 1-phosphate + 8 NAD+ <=> 2,3-Bis-(O-geranylgeranyl)-sn-glycerol 1-phosphate + 8 NADH + 8 H+
- Rhea 36039: 2,3-bis-O-(phytanyl)-sn-glycerol 1-phosphate + 8 NAD(+) = 2,3-bis-O-(geranylgeranyl)-sn-glycerol 1-phosphate + 8 NADH + 8 H(+)
- ModelSEED rxn40157 (2,3-bis-(O-phytany)l-sn-glycerol 1-phosphate:NAD+ oxidoreductase): 8 NAD + 2,3-Bis-(O-phytanyl)-sn-glycerol 1-phosphate = 8 NADH + 8 H+ + 2,3-Bis-O-(geranylgeranyl)glycerol 1-phosphate
